# Glioma
Organism: Homo sapiens
Source: UniProt tissue, tissue

Members (4):
- BTBD10, DSE, POU5F1B, XRRA1